Organism: Mus musculus
Source: miRTarBase
Content: experimentally tested microRNA to target interactions; genes are those of the organism named

Weak evidence from HITS-CLIP聽, PMID 24038734 (1):
- Slc35e2 (solute carrier family 35, member E2)

microRNA: hsa-miR-6799-5p
